Equation: 3-O-(N-acetyl-beta-D-galactosaminyl-(1->3)-N-acetyl-beta-D-glucosaminyl-(1->4)-alpha-D-mannosyl)-L-seryl-[protein] + ATP = 3-O-(N-acetyl-beta-D-galactosaminyl-(1->3)-N-acetyl-beta-D-glucosaminyl-(1->4)-6-O-phospho-alpha-D-mannosyl)-L-seryl-[protein] + ADP + H(+)
Left side:
- 3-O-(N-acetyl-beta-D-galactosaminyl-(1->3)-N-acetyl-beta-D-glucosaminyl-(1->4)-alpha-D-mannosyl)-L-seryl-[protein]: GENERIC:13306; reactive part N-acetyl-beta-D-galactosaminyl-(1->3)-N-acetyl-beta-D-glucosaminyl-(1->4)-alpha-D-mannosyl-L-serine residue (CHEBI:136707)
- ATP [ATP(4−)]: CHEBI:30616; formula C10H12N5O13P3, charge -4; SMILES Nc1ncnc2c1ncn2[C@@H]1O[C@H](COP(=O)([O-])OP(=O)([O-])OP(=O)([O-])[O-])[C@@H](O)[C@H]1O
Right side:
- 3-O-(N-acetyl-beta-D-galactosaminyl-(1->3)-N-acetyl-beta-D-glucosaminyl-(1->4)-6-O-phospho-alpha-D-mannosyl)-L-seryl-[protein]: GENERIC:13307; reactive part N-acetyl-beta-D-galactosaminyl-(1->3)-N-acetyl-beta-D-glucosaminyl-(1->4)-6-O-phosphonato-alpha-D-mannosyl-L-serine residue (CHEBI:136708)
- ADP [ADP(3−)]: CHEBI:456216; formula C10H12N5O10P2, charge -3; SMILES Nc1ncnc2c1ncn2[C@@H]1O[C@H](COP(=O)([O-])OP(=O)([O-])[O-])[C@@H](O)[C@H]1O
- H(+) [hydron]: CHEBI:15378; formula H, charge 1; SMILES [H+]
Reaction SMILES (left to right): *N[C@@H](CO[C@H]1O[C@H](CO)[C@@H](O[C@@H]2O[C@H](CO)[C@@H](O)[C@H](O[C@@H]3O[C@H](CO)[C@H](O)[C@H](O)[C@H]3NC(C)=O)[C@H]2NC(C)=O)[C@H](O)[C@@H]1O)C(*)=O.NC1=NC=NC2=C1N=CN2[C@@H]1O[C@H](COP(=O)([O-])OP(=O)([O-])OP(=O)([O-])[O-])[C@@H](O)[C@H]1O>>*N[C@@H](CO[C@H]1O[C@H](COP(=O)([O-])[O-])[C@@H](O[C@@H]2O[C@H](CO)[C@@H](O)[C@H](O[C@@H]3O[C@H](CO)[C@H](O)[C@H](O)[C@H]3NC(C)=O)[C@H]2NC(C)=O)[C@H](O)[C@@H]1O)C(*)=O.NC1=NC=NC2=C1N=CN2[C@@H]1O[C@H](COP(=O)([O-])OP(=O)([O-])[O-])[C@@H](O)[C@H]1O.[H+]
Status: approved, chemically balanced.

Literature: PMID:28251761, PMID:23929950

Enzyme classification: EC 2.7.1.183, glycoprotein-mannosyl O(6)-kinase
Cross-references: MetaCyc RXN-19397; KEGG R12293
Rhea entry RHEA:52604.
